phosphatidylserine dihexadec-9-enoyl (cpd15556) in ModelSEED biochemistry

formula C38H68NO10P, charge -2, mass 729.0

Synonyms: phosphatidylserine (dihexadec-9-enoyl, n-C16:1)

BiGG ps161

Formed in:
- L-Serine + CDP-1,2-dihexadec-9-enoylglycerol <=> CMP + 2 H+ + phosphatidylserine dihexadec-9-enoyl (rxn09209, EC 2.7.8.8)
Consumed in:
- 2 H+ + phosphatidylserine dihexadec-9-enoyl <=> CO2 + phosphatidylethanolamine dihexadec-9enoyl (rxn09201, EC 4.1.1.65)